# MOLAS_ROOT_DARK-GROWN_RED-LIGHT_DN

Organism: Arabidopsis thaliana
Source: PlantGSEA

Down-regulated expression (>2-fold) of genes involved in Transcriptional Regulation in roots of 7-d-old dark-grown seedlings exposed to 1 h (;12 lmol m_2 s_1) of red light (Table  S2 PubmedID:16908503)

Genes (17):
AT2G18490, AT3G12730, AT3G43750, AT3G57980, AT4G31060, AT5G36670, AT5G36740, ESE2, GIS, IBH1, MYB10, MYB118, NAC071, NAC099, NAC3, WRKY38, WRKY70

Collection: Literature
